Reaction: (S)-Autumnaline (MNXM13767) = Floramultine (MNXM7359)
Not balanced or not checked.
Compounds:
- (S)-Autumnaline (MNXM13767; chebi:80672), C21H27NO5, charge 0, SMILES COC1=C(O)C=C2C(=C1)CCN(C)[C@H]2CCC1=CC(OC)=C(OC)C(O)=C1
- Floramultine (MNXM7359; chebi:80677), C21H25NO5, charge 0, SMILES COC1=CC2=C3C(=C1O)C1=C(C=C(O)C(OC)=C1OC)CCC3N(C)CC2

The same reaction in each source database:
- KEGG: (S)-Autumnaline <=> Floramultine
- ModelSEED: (S)-Autumnaline = 2 H+ + Floramultine

Names: R08454

Source identifiers: KEGG R08454, ModelSEED rxn12100
MetaNetX MNXR111999
